Published model mus_musculus: Pentose and glucuronate interconversions
Organism: an organism that the file does not name
9 reactions.
The model file names no subsystems; reactions are grouped by the subsystem or pathway that their identifiers have in BiGG, VMH, KEGG or MetaCyc, so a group may be only a fragment of its pathway.

- UTP + alpha-D-Glucose 1-phosphate => Pyrophosphate + UDP-glucose in the cytosol. UTP:alpha-D-glucose-1-phosphate uridylyltransferase, no gene assigned.
- H2O + UDP-glucose <=> 2 NADH + 2 H+ + UDP-glucuronate in the cytosol. UDPglucose:NAD+ oxidoreductase, no gene assigned.
- Acceptor + UDP-glucuronate <=> UDP + beta-D-Glucuronoside in the cytosol. UDPglucuronate beta-D-glucuronosyltransferase(acceptor-unspecific), no gene assigned.
- H2O + beta-D-Glucuronoside => Alcohol + D-Glucuronate in the cytosol. beta-D-Glucuronoside glucuronosohydrolase, no gene assigned.
- Xylitol <=> NADPH + H+ + D-Xylose in the cytosol. Xylitol:NADP+ oxidoreductase, no gene assigned.
- ATP + D-Xylulose <=> ADP + D-Xylulose 5-phosphate in the cytosol. ATP:D-xylulose 5-phosphotransferase, no gene assigned.
- L-Arabitol <=> NADH + H+ + L-Arabinose in the cytosol. L-Arabitol:NAD+ 1-oxidoreductase, no gene assigned.
- L-Arabitol <=> NADPH + H+ + L-Arabinose in the cytosol. L-Arabitol:NADP+ 1-oxidoreductase, no gene assigned.
- Xylitol <=> NADPH + H+ + L-Xylulose in the cytosol. Xylitol:NADP+ 4-oxidoreductase (L-xylulose-forming), no gene assigned.